MNXR130784: bile acid-CoA:amino acid N-acyltransferase

Reaction: deoxycholoyl-CoA + glycine = glycodeoxycholate + H(+) + CoA
Mass and charge balanced.
EC numbers: 2.3.1.65 (bile acid-CoA:amino acid N-acyltransferase)

The same reaction in each source database:
- SABIO-RK 11774: Glycine + Deoxycholoyl-CoA = Coenzyme A + Glycodeoxycholate
